Relations of Homo sapiens TEK in Comparative Toxicogenomics Database, through Pathway Commons
This database curates links between chemicals and genes. Its gene-to-gene pairs are inferred by rule, often only because both genes are linked to the same chemical, so the cited papers may not show a direct effect.

TEK has its expression controlled by INS [PMID 28628672].
TEK is affected by 17beta-estradiol [PMID 20660070]; 2-palmitoylglycerol [PMID 37199045]; 3-isobutyl-1-methyl-7H-xanthine [PMID 28628672]; 4,4'-sulfonyldiphenol [PMID 31601247]; CGP 52608 [PMID 28238834]; Glucose [PMID 31655124]; Lasiocarpine [PMID 30465738]; Resveratrol [PMID 23557933]; S-(1,2-dichlorovinyl)-L-cysteine [PMID 35811015]; aflatoxin B1 [PMID 27153756, 30157460]; benzo[a]pyrene [PMID 30157460]; bisphenol A [PMID 31601247]; capsaicin [PMID 21310942]; cisplatin [PMID 30871063]; cobalt dichloride [PMID 19320972]; cytarabine [PMID 21198554]; dexamethasone [PMID 28628672]; doxorubicin [PMID 29803840, 37062353]; fulvestrant [PMID 31601247]; indometacin [PMID 28628672]; lenalidomide [PMID 15618473]; lipopolysaccharide [PMID 35811015]; malathion [PMID 32069766]; mancozeb [PMID 21251949]; methylmercury chloride [PMID 26272509, 28001369].
TEK is affected by mifepristone [PMID 17584828]; paracetamol [PMID 26690555, 33387578]; perfluorooctane-1-sulfonic acid [PMID 21251949, 21788198]; perfluorooctanoic acid [PMID 21251949]; ponatinib [PMID 19878872, 21561767]; progesterone [PMID 20660070]; propranolol [PMID 31838054]; rigosertib [PMID 25472472]; taurine [PMID 16579726]; thalidomide [PMID 15618473]; valproic acid [PMID 23179753, 28001369, 29427782].
TEK is in a complex with RORA.